Calcitriol
Rattus norvegicus, Comparative Toxicogenomics Database, MeSH D002117

Calcitriol results in decreased expression of protein:
- Ager, Aif1, Cyba, Cybb, Hmgb1, Il1b, Il6, Nox4, Rela, Th, Tlr4 (PMID 32147540)
- Kdr, Mgp, Nos3, Spp1, Tgfb1, Tnfrsf11b (PMID 19092814)
- Bax, Casp3, Faslg, Tnf (PMID 17570329)
- Bmp7, Fgfr3, Pcna, Pth1r (PMID 15728789)
- Il2 (PMID 11679963)
- Pth (PMID 11305809)

Calcitriol results in increased expression of protein:
- mt-Co1, Nrf1, Ppargc1a, Sod2, Tfam (PMID 30194976)
- Bmp2, Pcna, Runx2, Sparc (PMID 19092814)
- Abcc2, Abcc4, Slc15a1 (PMID 21240898)
- Bcl2, Bcl2l1 (PMID 17570329)
- Cyp24a1, Cyp27a1 (PMID 8164439)
- Il10, Il4 (PMID 11679963)
- Casr (PMID 15788476)
- Fgf23 (PMID 15531762)
- Ngfr (PMID 8883959)
- Tnfsf11 (PMID 17352647)
- Vdr (PMID 21788014)

Calcitriol results in increased expression of mRNA:
- Calb1, S100g, Trpv5 (PMID 15883024)
- Cyp3a2, Cyp3a23-3a1, Vdr (PMID 20006981)
- Atp2b1, Cyp24a1 (PMID 10927029)
- Bglap, Col1a1 (PMID 16813520)
- Areg (PMID 15509566)
- Casr (PMID 15788476)
- Fgf23 (PMID 17293108)
- Ngfr (PMID 8883959)
- Ptn (PMID 21153232)
- Slc20a1 (PMID 17989650)
- Tnfsf11 (PMID 17352647)

Calcitriol results in decreased expression of mRNA:
- Ager, Cyba, Cybb, Hmgb1, Il1b, Il6, Myh7, Nox4, Nppa, Nppb, Tlr4, Tnf (PMID 32147540)
- Ngfr (PMID 8883959)
- Phex (PMID 17293108)
- Pth (PMID 16316325)
- Ptn (PMID 21153232)

Calcitriol results in increased activity of protein:
- Abcc2, Abcc4, Slc15a1 (PMID 21240898)
- Plcb1, Plcb3 (PMID 12798493)
- Cyp24a1 (PMID 16483768)

Calcitriol binds to protein:
- Gc (PMID 17444814)
- Vdr (PMID 17110116)

Calcitriol results in decreased phosphorylation of protein:
- Ikbkb (PMID 32147540)

Calcitriol results in increased phosphorylation of protein:
- Mapk14 (PMID 16598785)

Calcitriol affects the activity of promoter:
- Ngfr (PMID 8883959)

Calcitriol results in decreased secretion of protein:
- Pth (PMID 16316325)

Calcitriol analog binds to protein:
- Vdr (PMID 17110116)

Calcitriol results in increased expression of:
- Vdr (PMID 15746989)

Interactions in context:
- Calcitriol promotes the reaction [ABCB4 protein affects the transport of adefovir] (PMID 21240898, 21341280)
- [Calcium co-treated with Calcitriol] affects the expression of ACTB mRNA (PMID 15913539)
- [Calcium co-treated with Calcitriol] affects the expression of AGTR1B mRNA (PMID 15913539)
- [Calcium co-treated with Calcitriol] affects the expression of ATP1A1 mRNA (PMID 15913539)
- bisphenol A diglycidyl ether inhibits the reaction [Calcitriol inhibits the reaction [Streptozocin results in increased expression of BAX protein]] (PMID 29953732)
- Calcitriol inhibits the reaction [sodium arsenite results in increased expression of BAX protein] (PMID 39771102)
- Calcitriol inhibits the reaction [Streptozocin results in increased expression of BAX protein] (PMID 29953732)
- bisphenol A diglycidyl ether inhibits the reaction [Calcitriol inhibits the reaction [Streptozocin results in decreased expression of BCL2 protein]] (PMID 29953732)
- Calcitriol inhibits the reaction [sodium arsenite results in decreased expression of BCL2 protein] (PMID 39771102)
- Calcitriol inhibits the reaction [Streptozocin results in decreased expression of BCL2 protein] (PMID 29953732)
- Aluminum inhibits the reaction [Calcitriol results in increased secretion of BGLAP protein] (PMID 9626627)
- Calcitriol inhibits the reaction [Aluminum results in decreased secretion of BGLAP protein] (PMID 9626627)
- Calcitriol inhibits the reaction [sodium arsenite results in increased expression of CASP3 protein] (PMID 39771102)
- Calcitriol inhibits the reaction [sodium arsenite results in increased expression of CASP9 protein] (PMID 39771102)
- Calcitriol inhibits the reaction [bisphenol A results in decreased expression of COX1 protein] (PMID 30194976)
- [Calcitriol co-treated with bisphenol A] results in increased expression of COX4 protein (PMID 30194976)
- [Calcium co-treated with Calcitriol] affects the expression of CYP24A1 mRNA (PMID 15913539)
- CYP24A1 protein affects the abundance of Calcitriol (PMID 12846736)
- [Ketoconazole co-treated with Calcitriol] results in increased expression of CYP24A1 mRNA (PMID 16483768)
- Ketoconazole inhibits the reaction [Calcitriol results in increased activity of CYP24A1 protein] (PMID 16483768)
- CYP27B1 protein affects the abundance of Calcitriol (PMID 12846736)
- GH1 protein affects the reaction [CYP27B1 protein affects the abundance of Calcitriol] (PMID 11316734)
- Chenodeoxycholic Acid inhibits the reaction [Calcitriol results in increased expression of CYP3A2 mRNA] (PMID 20006981)
- Chenodeoxycholic Acid inhibits the reaction [Calcitriol results in increased expression of CYP3A23-3A1 mRNA] (PMID 20006981)
- [Calcium co-treated with Calcitriol] affects the expression of EEF2 mRNA (PMID 15913539)
- [Calcium co-treated with Calcitriol] affects the expression of EGF mRNA (PMID 15913539)
- Calcitriol results in increased expression of and binds to EGFR protein (PMID 3498716)
- [Calcium co-treated with Calcitriol] affects the expression of EIF4A2 mRNA (PMID 15913539)
- [Calcium co-treated with Calcitriol] affects the expression of FGFR1 mRNA (PMID 15913539)
- [Calcium co-treated with Calcitriol] affects the expression of GCLC mRNA (PMID 15913539)
- [Calcium co-treated with Calcitriol] affects the expression of GHR mRNA (PMID 15913539)
- [Calcium co-treated with Calcitriol] affects the expression of HSD17B12 mRNA (PMID 15913539)
- Calcitriol inhibits the reaction [sodium arsenite results in decreased secretion of IL10 protein] (PMID 39771102)
- Calcitriol inhibits the reaction [sodium arsenite results in increased secretion of IL1B protein] (PMID 39771102)
- Calcitriol inhibits the reaction [sodium arsenite results in increased secretion of IL6 protein] (PMID 39771102)
- [Calcium co-treated with Calcitriol] affects the expression of LYPLA1 mRNA (PMID 15913539)
- [Calcitriol co-treated with TGFB1 protein] results in increased phosphorylation of MAPK14 protein (PMID 16598785)
- [Calcium co-treated with Calcitriol] affects the expression of NDUFS1 mRNA (PMID 15913539)
- Calcitriol inhibits the reaction [sodium arsenite results in increased expression of and results in increased phosphorylation of NFKB1 protein] (PMID 39771102)
- bisphenol A diglycidyl ether inhibits the reaction [Calcitriol inhibits the reaction [Streptozocin results in decreased expression of NFKBIA protein]] (PMID 29953732)
- Calcitriol inhibits the reaction [Streptozocin results in decreased expression of NFKBIA protein] (PMID 29953732)
- Calcitriol inhibits the reaction [sodium arsenite results in decreased expression of NIS protein] (PMID 39771102)
- [Maxepa co-treated with Calcitriol] inhibits the reaction [9,10-Dimethyl-1,2-benzanthracene results in increased expression of NOS2 mRNA] (PMID 20599847)
- [Calcium co-treated with Calcitriol] affects the expression of P4HB mRNA (PMID 15913539)
- [Calcium co-treated with Calcitriol] affects the expression of PASK mRNA (PMID 15913539)
- PLCB1 protein results in increased susceptibility to Calcitriol (PMID 12798493)
- PLCB3 protein results in increased susceptibility to Calcitriol (PMID 12798493)
- bisphenol A diglycidyl ether inhibits the reaction [Calcitriol inhibits the reaction [Streptozocin results in decreased expression of PPARG mRNA]] (PMID 29953732)
- bisphenol A diglycidyl ether inhibits the reaction [Calcitriol inhibits the reaction [Streptozocin results in decreased expression of PPARG protein]] (PMID 29953732)
- Calcitriol inhibits the reaction [Streptozocin results in decreased expression of PPARG mRNA] (PMID 29953732)
- Calcitriol inhibits the reaction [Streptozocin results in decreased expression of PPARG protein] (PMID 29953732)
- 2-(4-morpholinyl)-8-phenyl-4H-1-benzopyran-4-one inhibits the reaction [Calcitriol results in increased expression of PPARGC1A protein] (PMID 30194976)
- [Calcium co-treated with Calcitriol] affects the expression of PRDX6 mRNA (PMID 15913539)
- PTGS1 protein results in increased susceptibility to Calcitriol (PMID 11455568)
- PTGS2 protein results in increased susceptibility to Calcitriol (PMID 11455568)
- Calcium affects the reaction [Calcitriol results in decreased expression of PTH mRNA] (PMID 16316325)
- Calcium affects the reaction [Calcitriol results in decreased secretion of PTH protein] (PMID 16316325)
- bisphenol A diglycidyl ether inhibits the reaction [Calcitriol inhibits the reaction [Streptozocin results in increased expression of and results in decreased phosphorylation of RELA protein]] (PMID 29953732)
- Calcitriol inhibits the reaction [sodium arsenite results in increased expression of and results in increased phosphorylation of RELA protein] (PMID 39771102)
- Calcitriol inhibits the reaction [Streptozocin results in increased expression of and results in decreased phosphorylation of RELA protein] (PMID 29953732)
- [Calcium co-treated with Calcitriol] affects the expression of SLC30A1 mRNA (PMID 15913539)
- Calcitriol promotes the reaction [bisphenol A results in increased expression of SOD2 protein] (PMID 30194976)
- [glyoxylic acid co-treated with Calcitriol] results in increased expression of SPP1 mRNA (PMID 7571189)
- 2-(4-morpholinyl)-8-phenyl-4H-1-benzopyran-4-one inhibits the reaction [Calcitriol results in increased expression of TFAM protein] (PMID 30194976)
- Calcitriol inhibits the reaction [sodium arsenite results in decreased expression of TG protein] (PMID 39771102)
- bisphenol A diglycidyl ether inhibits the reaction [Calcitriol inhibits the reaction [Streptozocin results in increased expression of TGFB1 mRNA]] (PMID 29953732)
- bisphenol A diglycidyl ether inhibits the reaction [Calcitriol inhibits the reaction [Streptozocin results in increased expression of TGFB1 protein]] (PMID 29953732)
- Calcitriol inhibits the reaction [[Lipopolysaccharides co-treated with Glucose] results in increased secretion of TGFB1 protein] (PMID 21788014)
- Calcitriol inhibits the reaction [Streptozocin results in increased expression of TGFB1 mRNA] (PMID 29953732)
- Calcitriol inhibits the reaction [Streptozocin results in increased expression of TGFB1 protein] (PMID 29953732)
- Calcitriol promotes the reaction [TGFB1 protein results in increased secretion of VEGFA protein] (PMID 16598785)
- SB 203580 inhibits the reaction [[Calcitriol co-treated with TGFB1 protein] results in increased secretion of VEGFA protein] (PMID 16598785)
- Calcitriol inhibits the reaction [[Lipopolysaccharides co-treated with Glucose] results in increased secretion of TNF protein] (PMID 21788014)
- Calcitriol inhibits the reaction [sodium arsenite results in increased secretion of TNF protein] (PMID 39771102)
- Calcitriol inhibits the reaction [sodium arsenite results in decreased expression of TPO protein] (PMID 39771102)
- Calcitriol inhibits the reaction [sodium arsenite results in increased expression of TSHR protein] (PMID 39771102)
- [Calcium co-treated with Calcitriol] affects the expression of UBE2G1 mRNA (PMID 15913539)
- [Calcium co-treated with Calcitriol] affects the expression of VDAC1 mRNA (PMID 15913539)
- 1,25-dihydroxy-16-ene-vitamin D3 affects the reaction [Calcitriol binds to VDR protein] (PMID 7530193)
- bisindolylmaleimide I inhibits the reaction [Calcitriol results in increased expression of VDR mRNA] (PMID 20006981)
- Calcitriol inhibits the reaction [[Lipopolysaccharides co-treated with Glucose] results in decreased expression of VDR mRNA] (PMID 21788014)
- Calcitriol inhibits the reaction [[Lipopolysaccharides co-treated with Glucose] results in decreased expression of VDR protein] (PMID 21788014)
- Calcitriol inhibits the reaction [sodium arsenite results in decreased expression of VDR protein] (PMID 39771102)
- Calcitriol inhibits the reaction [Streptozocin results in decreased expression of VDR mRNA] (PMID 29953732)
- Calcitriol inhibits the reaction [Streptozocin results in decreased expression of VDR protein] (PMID 29953732)
- Chenodeoxycholic Acid promotes the reaction [Calcitriol results in increased expression of VDR mRNA] (PMID 20006981)
- SB 203580 inhibits the reaction [Calcitriol results in increased secretion of VEGFA protein] (PMID 16598785)

Effects on cell and tissue processes:
- 2-(4-morpholinyl)-8-phenyl-4H-1-benzopyran-4-one inhibits the reaction [Calcitriol results in increased activation of protein kinase B activity], in Granulosa Cells, Cells, Cultured (PMID 30194976)
- Calcitriol inhibits the reaction [bisphenol A results in decreased activation of protein kinase B activity], in Granulosa Cells, Cells, Cultured (PMID 30194976)
- Calcitriol results in increased activation of protein kinase B activity, in Granulosa Cells, Cells, Cultured (PMID 30194976)
- Calcitriol results in decreased adipose tissue development, in Femur, Stromal Cells, Cells, Cultured (PMID 9564879)
- Calcitriol results in increased aerobic respiration, in Granulosa Cells, Cells, Cultured (PMID 30194976)
- Calcitriol results in decreased apoptotic process, in Hepatocytes (PMID 17570329)
- Calcitriol results in increased apoptotic process, in Cell Line, Tumor (PMID 9042612)
- Isoproterenol inhibits the reaction [Calcitriol results in increased apoptotic process], in Cell Line, Tumor (PMID 9042612)
- Norepinephrine inhibits the reaction [Calcitriol results in increased apoptotic process], in Cell Line, Tumor (PMID 9042612)
- Propranolol inhibits the reaction [Isoproterenol inhibits the reaction [Calcitriol results in increased apoptotic process]], in Cell Line, Tumor (PMID 9042612)
- Propranolol inhibits the reaction [Norepinephrine inhibits the reaction [Calcitriol results in increased apoptotic process]], in Cell Line, Tumor (PMID 9042612)
- Calcitriol results in increased cell death, in Brain, Neuroglia, Cell Line, Tumor (PMID 8883959)
- Calcitriol results in decreased cell differentiation, in Skull, Cells, Cultured (PMID 8419147)
- [Calcitriol co-treated with Cyclosporine] results in decreased cell population proliferation, in T-Lymphocytes (PMID 9112343)
- Calcitriol inhibits the reaction [Dexamethasone results in increased cell population proliferation], in Bone and Bones, Cells, Cultured (PMID 6689138)
- Calcitriol promotes the reaction [EGFR protein results in increased cell population proliferation], in Skull, Cell Line (PMID 3498716)
- Calcitriol results in decreased cell population proliferation, in Bone and Bones, Cell Line, Tumor (PMID 1315250, 15809080)
- Calcitriol results in decreased cell population proliferation, in Bone and Bones, Cells, Cultured (PMID 6689138)
- Calcitriol results in decreased cell population proliferation, in Nephrons (PMID 9607202)
- Calcitriol results in decreased cell population proliferation, in Parathyroid Glands (PMID 2709685)
- Estradiol promotes the reaction [Calcitriol results in decreased cell population proliferation], in Bone and Bones, Cell Line, Tumor (PMID 1315250)
- Calcitriol results in decreased cellular response to bisphenol A, in Granulosa Cells, Cells, Cultured (PMID 30194976)
- Calcitriol inhibits the reaction [bisphenol A results in increased DNA modification], in Granulosa Cells, Cells, Cultured (PMID 30194976)
- Calcitriol inhibits the reaction [[bisphenol A results in increased DNA modification] which results in decreased mitochondrial genome maintenance], in Granulosa Cells, Cells, Cultured (PMID 30194976)
- Calcitriol inhibits the reaction [Theophylline affects glutathione metabolic process], in Skull, Osteoblasts, Cells, Cultured (PMID 26851681)
- Calcitriol inhibits the reaction [[Theophylline affects glutathione metabolic process] which results in decreased abundance of Glutathione], in Skull, Osteoblasts, Cells, Cultured (PMID 26851681)
- Calcitriol inhibits the reaction [Theophylline results in increased lipid oxidation], in Skull, Osteoblasts, Cells, Cultured (PMID 26851681)
- Calcitriol inhibits the reaction [[Theophylline results in increased lipid oxidation] which results in increased abundance of Malondialdehyde], in Skull, Osteoblasts, Cells, Cultured (PMID 26851681)
- [Calcitriol co-treated with Cyclosporine] results in decreased lymphocyte activation, in T-Lymphocytes (PMID 9112343)
- Calcitriol results in decreased mitotic cell cycle, in Parathyroid Glands (PMID 2709685)
- Calcitriol inhibits the reaction [bisphenol A results in increased negative regulation of estradiol secretion], in Granulosa Cells, Cells, Cultured (PMID 30194976)
- bisphenol A diglycidyl ether inhibits the reaction [Calcitriol inhibits the reaction [Streptozocin results in increased negative regulation of flagellated sperm motility]], in Testis (PMID 29953732)
- Calcitriol inhibits the reaction [Streptozocin results in increased negative regulation of flagellated sperm motility], in Testis (PMID 29953732)
- bisphenol A diglycidyl ether inhibits the reaction [Calcitriol inhibits the reaction [Streptozocin results in increased negative regulation of male germ cell proliferation]], in Testis (PMID 29953732)
- Calcitriol inhibits the reaction [Streptozocin results in increased negative regulation of male germ cell proliferation], in Testis (PMID 29953732)
- Calcitriol results in increased negative regulation of microglial cell activation, in Paraventricular Hypothalamic Nucleus (PMID 32147540)
- Calcitriol results in increased negative regulation of norepinephrine secretion, in Plasma (PMID 32147540)
- Calcitriol results in increased negative regulation of reactive oxygen species biosynthetic process, in Paraventricular Hypothalamic Nucleus (PMID 32147540)
- Calcitriol inhibits the reaction [bisphenol A results in increased negative regulation of superoxide dismutase activity], in Granulosa Cells, Cells, Cultured (PMID 30194976)
- Calcitriol inhibits the reaction [Streptozocin results in increased negative regulation of testosterone secretion], in Serum (PMID 29953732)
- Calcitriol results in increased positive regulation of alkaline phosphatase activity, in Osteoblasts, Cells, Cultured (PMID 29649498)
- Calcitriol inhibits the reaction [sodium arsenite results in increased positive regulation of apoptotic process], in Thyroid Gland (PMID 39771102)
- Calcitriol inhibits the reaction [Theophylline results in increased positive regulation of apoptotic process], in Skull, Osteoblasts, Cells, Cultured (PMID 26851681)
- 2-(4-morpholinyl)-8-phenyl-4H-1-benzopyran-4-one inhibits the reaction [Calcitriol results in increased positive regulation of ATP biosynthetic process], in Granulosa Cells, Cells, Cultured (PMID 30194976)
- [Calcitriol co-treated with bisphenol A] results in increased positive regulation of ATP biosynthetic process, in Granulosa Cells, Cells, Cultured (PMID 30194976)
- Calcitriol results in increased positive regulation of ATP biosynthetic process, in Granulosa Cells, Cells, Cultured (PMID 30194976)
- bisphenol A diglycidyl ether inhibits the reaction [Calcitriol inhibits the reaction [Streptozocin results in increased positive regulation of cell death]], in Seminiferous Epithelium (PMID 29953732)
- Calcitriol inhibits the reaction [Streptozocin results in increased positive regulation of cell death], in Seminiferous Epithelium (PMID 29953732)
- Calcitriol results in increased positive regulation of estradiol secretion, in Granulosa Cells, Cells, Cultured (PMID 30194976)
- Calcitriol inhibits the reaction [sodium arsenite results in increased positive regulation of inflammatory response], in Thyroid Gland (PMID 39771102)
- Calcitriol results in increased positive regulation of mitochondrial DNA replication, in Granulosa Cells, Cells, Cultured (PMID 30194976)
- Calcitriol inhibits the reaction [Theophylline results in increased positive regulation of reactive oxygen species biosynthetic process], in Skull, Osteoblasts, Cells, Cultured (PMID 26851681)
- bisphenol A diglycidyl ether inhibits the reaction [Calcitriol inhibits the reaction [Streptozocin results in decreased spermatid development]], in Testis (PMID 29953732)
- Calcitriol inhibits the reaction [Streptozocin results in decreased spermatid development], in Testis (PMID 29953732)
- [Calcitriol co-treated with AGT] affects vasoconstriction, in Cardiovascular System (PMID 8141157)
- [Calcitriol co-treated with Norepinephrine] affects vasoconstriction, in Cardiovascular System (PMID 8141157)
- Calcifediol inhibits the reaction [[Theophylline affects vitamin D3 metabolic process] which results in decreased abundance of Calcitriol], in Serum (PMID 26851681)
- Calcitriol inhibits the reaction [Streptozocin affects vitamin D3 metabolic process], in Testis (PMID 29953732)
- Calcitriol inhibits the reaction [[Streptozocin affects vitamin D3 metabolic process] which results in decreased abundance of Calcitriol], in Testis (PMID 29953732)
- [Streptozocin affects vitamin D3 metabolic process] which results in decreased abundance of Calcitriol, in Testis (PMID 29953732)
- [Theophylline affects vitamin D3 metabolic process] which results in decreased abundance of Calcitriol, in Serum (PMID 26851681)
